Protein neddylation in Schizosaccharomyces pombe (strain 972 / ATCC 24843) (Fission yeast)

Class: Protein modification

Member: NEDD8-activating enzyme E1 catalytic subunit, gene uba3, UniProt Q09765, EC 6.2.1.64
  ATP + [NEDD8 protein] + [E1 NEDD8-activating enzyme]-L-cysteine = AMP + diphosphate + [E1 NEDD8-activating enzyme]-S-[NEDD8 protein]-yl-L-cysteine.
  Function: Catalytic subunit of the dimeric uba3-ula1 E1 enzyme. E1 activates NEDD8/ubl1 by first adenylating its C-terminal glycine residue with ATP, thereafter linking this residue to the side chain of the catalytic cysteine, yielding a NEDD8-uba3 thioester and free AMP. E1 finally transfers NEDD8 to the catalytic cysteine of ubc12 (By similarity).
Member: NEDD8-activating enzyme E1 regulatory subunit, gene uba5, UniProt Q9UT93
  Location: Cytoplasm. Nucleus
  Function: Regulatory subunit of the dimeric uba3-ula1 E1 enzyme. E1 activates NEDD8/ubl1 by first adenylating its C-terminal glycine residue with ATP, thereafter linking this residue to the side chain of the catalytic cysteine, yielding a NEDD8-UBA3 thioester and free AMP. E1 finally transfers NEDD8 to the catalytic cysteine of ubc12 (By similarity).
Member: NEDD8-conjugating enzyme ubc12, gene ubc12, UniProt O74549, EC 2.3.2.34
  [E1 NEDD8-activating enzyme]-S-[NEDD8 protein]-yl-L-cysteine + [E2 NEDD8-conjugating enzyme]-L-cysteine = [E1 NEDD8-activating enzyme]-L-cysteine + [E2 NEDD8-conjugating enzyme]-S-[NEDD8-protein]-yl-L-cysteine.
